Organism: Homo sapiens
Source: CPAD, pathway

Members (2):
FZD6, SUZ12

Category: Non-canonical Wnt signaling pathway